MNXR110176: R06356

Reaction: Neoabietal (MNXM5847) = Neoabietinol (MNXM5849)
Not balanced or not checked.
EC numbers: 1.14.13.-

The same reaction in each source database:
- KEGG R06356: Neoabietinol <=> Neoabietal
- ModelSEED rxn04229 (R06356): Neoabietol = 2 H+ + Neoabietal
